ALG12 (Homo sapiens): relations recorded in HumanCyc
The pairs below are inferred automatically from reactions and complexes. Any citations are for those, not for the pair itself.

ALG12 catalyses a step that follows the step catalysed by ALG9 [PMID 11983712, 12030331, 12217961, 15148656, 15945070, 16859551]; DPM1 [PMID 10835346]; DPM2 [PMID 10835346]; DPM3 [PMID 10835346].
ALG12 catalyses a step that precedes the step catalysed by ALG5; ALG9 [PMID 11983712, 12030331, 15148656, 15945070, 16859551]; DPAGT1; DPM1 [PMID 10835346]; DPM2 [PMID 10835346]; DPM3 [PMID 10835346].
ALG12 controls consumption of dolichyl D-mannosyl phosphate.
ALG12 controls production of dolichyl phosphate.